periplasmic disulfide bond formation

Organisms with evidence: Escherichia coli str. K-12 substr. MG1655, Mycobacterium tuberculosis H37Rv
Source: MetaCyc

Reaction steps:
1. a [DsbA protein] carrying a disulfide bond + two reduced cysteine residues in a protein => a [DsbA protein] with reduced L-cysteine residues + an intra-protein disulfide (EC 1.8.4.15; RXN0-7310)
   enzyme: thiol:disulfide oxidoreductase [Escherichia coli], encoded by dsbA
   follows step 2
2. a [DsbA protein] with reduced L-cysteine residues [out] + a [DsbB protein] carrying a disulfide bond => a [DsbA protein] carrying a disulfide bond [out] + a [DsbB protein] with reduced L-cysteine residues (RXN-20000)
   no enzyme is linked to this step in the database
   follows step 3
3. a [DsbB protein] with reduced L-cysteine residues + an electron-transfer quinone => a [DsbB protein] carrying a disulfide bond + an electron-transfer quinol (RXN-20056)
   enzyme: protein thiol:quinone oxidoreductase DsbB [Escherichia coli], encoded by dsbB
   enzyme: protein thiol:quinone oxidoreductase DsbB [Mycobacterium tuberculosis], encoded by Rv2968c

Genes (3): dsbA, dsbB, Rv2968c

Identifier: PWY0-1599
Pathway class: Protein Modification
Expected taxonomic range: Bacteria
